Organism: Gloydius shedaoensis
EC: 3.4.21.-
Specific function: Snake venom protease that shows fibrinogenolytic activities. Preferentially degrades the alpha-chain of human fibrinogen (FGA) and slowly degrades the beta-chain (FGB). Has no effect on the gamma-chain. Can hydrolyze fibrinogen without forming fibrin clots and also can degrade fibrin. Hydrolyzes the substrate of plasmin more potently than the substrate of thrombin. Shows a preferential cleavage at Lys-|-Xaa instead of Arg-|-Xaa bonds.
Domains: Trypsin (PF00089)

## Associated metabolites
Fibrin

## Gene Ontology
Cellular component: extracellular region
Molecular function: toxin activity; serine-type endopeptidase activity

## References
PMID 16331328

Protein: Alpha-fibrinogenase shedaoenase (UniProt Q6T5L0, HMDBP13497); also called Snake venom serine protease, SVSP